Reaction: Reduced glutathione + (1S,2R)-Naphthalene 1,2-oxide <-> (1S)-Hydroxy-(2S)-glutathionyl-1,2-dihydronaphthalene (SABIO-RK)
Pathways: Metabolism of xenobiotics by cytochrome P450
KEGG Reaction: R07004